The Tellurium Ion Resistance (TerC) Family (TC 2.A.109)
=======================================================

Transporter Classification Database family. Class 2: Electrochemical Potential-driven Transporters; subclass 2.A: Porters (uniporters, symporters, antiporters). 12 transport systems.

2.A.109.1.1  Tellurium resistance protein, TerC of 346 aas and 9 TMSs in a 5 + 4 TMS arrangement. Interactions with several other proteins including TerB have been demonstrated (Turkovicova et al. 2016).
  Example: TerC of E. coli (CAB42997) [Bacteria]
  Substrates: tellurium atom
  Protein: Q7B1W8 - TerC - Escherichia coli - 9 TMS - Vacuole membrane / Multi-pass membrane protein
  Pfam: PF03741

2.A.109.1.2  Alx protein of 323 aas and 9 TMSs in a 2 + 3 + 4 TMS arrangement.
  Example: Alx of Neisseria meningitidis (F0N2E7) [Bacteria]
  Protein: F0N2E7 - Protein Alx - Neisseria meningitidis serogroup B (strain M04-240196) - 9 TMS
  PMIDs: 21368196
  Pfam: PF03741

2.A.109.1.3  YceF of 262 aas; possibly with 8 TMSs in a 2 + 2 + 2 + 2 TMS arrangement.
  Example: YceF of Bacillus cereus (B5UIP4) [Bacteria]
  Protein: B5UIP4 - Putative tellurium resistance protein - Bacillus cereus AH1134 - 7 TMS
  Pfam: PF03741

2.A.109.1.4  Transporter, YkoY or MeeY (with 324 aas and 8 or 9 TMSs in a 1 + 1 + 2 + 4 TMS or 1 + 2 +2 + 4 TMS arrangement) (Kazanov et al. 2007Meyer et al. 2011). It may mediate surfactin export (He et al. 2025). Surfactin export may be enhanced by the MeeY-dependent metalation of the surfactin lipopeptide during export (He et al. 2025).
  Example: YkoY of Bacillus subtilis (O34997) [Bacteria]
  Protein: meeY (O34997) - Manganese exporter MeeY - Bacillus subtilis (strain 168) - 8 TMS - Cell membrane / Multi-pass membrane protein
  PMIDs: 9384377
  Pfam: PF03741

2.A.109.1.5  TerC family efflux pump of 210 aas with 6 TMSs in a 3 + 3 TMS arrangement.
  Example: TerC family member of Sinorhizobium fredii [α-Proteobacteria]
  Substrates: tellurium atom
  Protein: I3XAB3 - Putative TerC family transmembrane efflux protein - Sinorhizobium fredii USDA 257 - 6 TMS

2.A.109.1.6  Uncharacterized protein of 352 aas with 8 TMSs in a 4 + 4 TMS arrangement.
  Example: UP of Brachypodium distachyon (Purple false brome) (Trachynia distachya) [Plants]
  Protein: LOC100845282 (I1HMH4) - Uncharacterized protein - Brachypodium distachyon (Purple false brome) - 7 TMS

2.A.109.1.7  Membrane protein induced over 100x by alkaline conditions, Alx or YgjT of 321 aas and 9 TMSs (Stancik et al. 2002). This riboswitch-controlled manganese exporter (Alx) tunes intracellular Mn2+ concentration in E. coli at alkaline pH. A set of acidic residues in the predicted TMSs of Alx play a role in Mn2+ export (Sharma and Mishanina 2023).
  Example: YgjT or Alx of E. coli
  Substrates: manganese(2+)
  Protein: alx (P42601) - Manganese exporter Alx - Escherichia coli (strain K12) - 9 TMS - Cell inner membrane / Multi-pass membrane protein

2.A.109.2.1  TerC homologue of 286 aas with 8 TMSs in a 2 + 1 + 1 + 2 + 2 TMS arrangement.
  Example: TerC homologue of Rhodopirellula baltica [Planctomycetes]
  Substrates: tellurium atom
  Protein: Q7UHX7 - Putative uncharacterized protein - Rhodopirellula baltica (strain SH1) - 7 TMS

2.A.109.2.2  Hypothetical protein of 300 aas and 7 putative TMSs
  Example: HP of Rhodopirellula baltica [Planctomycetes]
  Protein: Q7URC1 - Putative uncharacterized protein - Rhodopirellula baltica (strain SH1) - 7 TMS

2.A.109.2.3  8 TMS membrane protein including a transmembrane domain homologous to other proteins in the TerC family (2.A.109) with the transmembrane domain having a 4 + 4 TMS arrangement, and a C-terminal domain (residues 622 - 889) with high sequence identity with hemolysin C and all members of the HlyC family (TC# 1.C.126), including some Mg2+ exporters in Cyclin M Mg2+ Exporter (CNNM) (TC family 1.A.112). The hydrophilic N-terminal CBS domain is an integrase domain but may bind ATP (Huang et al. 2021).
  Example: Membrane protein of E. coli [Proteobacteria]
  Protein: L5DDD7 - Membrane protein - Escherichia coli KTE166 - 7 TMS

2.A.109.3.1  DUF475; PRK14013 protein (341 aas; 9 or 10 TMSs in a 1 or 2 + 1 + 1 + 2 + 2 + 2 TMS arrangement).
  Example: DUF475 protein of Methanocaldococcus vulcanius (C9RH03) [Archaea]
  Protein: C9RH03 - Putative uncharacterized protein - Methanocaldococcus vulcanius (strain ATCC 700851 / DSM 12094 / M7) - 9 TMS
  Pfam: PF04332

2.A.109.3.2  TerC homolog of 399 aas and 10 TMSs in a 2 + 1 + 1 + 2 + 2 + 2 TMS arrangement.
  Example: TerC of Gordonia aichiensis
  Protein: L7KNF9 - Integral membrane protein - Gordonia aichiensis NBRC 108223 - 10 TMS